Reaction: a fibrin (MNXM11580) + Fibrinopeptide B (MNXM11581) + ADSGEGDFXAEGGGVR* (MNXM8611) = Fibrinogen (MNXM5157) + 2 H2O (WATER)
Not balanced or not checked.
Compounds:
- a fibrin (MNXM11580; metacycM:Fibrin), C4H4N2O2*4, charge 0, SMILES [*]N[C@@H]([*])C(=O)N[C@@H]([*])C([*])=O
- Fibrinopeptide B (MNXM11581; sabiorkM:6187), C66H93N19O25, charge 0, SMILES CC(N=C(O)C(CO)N=C(O)C(CC1=CC=CC=C1)N=C(O)C(CC1=CC=CC=C1)N=C(O)CN=C(O)C(CCC(=O)O)N=C(O)C(CCC(=O)O)N=C(O)C(CC(=N)O)N=C(O)C(CC(=O)O)N=C(O)C(CC(=N)O)N=C(O)C(N=C(O)CN=C(O)C1CCC(O)=N1)C(C)C)C(O)=NC(CCCNC(=N)N)C(=O)O
- ADSGEGDFXAEGGGVR* (MNXM8611; chebi:233894), C63H97N19O26, charge 0, SMILES CC(C)CC(NC(=O)C(CC1=CC=CC=C1)NC(=O)C(CC(=O)O)NC(=O)CNC(=O)C(CCC(=O)O)NC(=O)CNC(=O)C(CO)NC(=O)C(CC(=O)O)NC(=O)C(C)N)C(=O)NC(C)C(=O)NC(CCC(=O)O)C(=O)NCC(=O)NCC(=O)NCC(=O)NC(C(=O)NC(CCCN=C(N)N)C(=O)O)C(C)C
- Fibrinogen (MNXM5157; keggC:C00393)
- H2O (WATER; mnx:WATER), H2O, charge 0, SMILES [H]O[H]

The same reaction in each source database:
- MetaCyc: a fibrinogen + 2 H2O => a fibrin + a fibrinopeptide A + a fibrinopeptide B
- ModelSEED: 2 H2O + Fibrinogen = Fibrin + Fibrinopeptide-A + Fibrinopeptide-B

Names: thrombin
EC numbers: 3.4.21.5 (thrombin)
Source identifiers: MetaCyc 3.4.21.5-RXN, ModelSEED rxn42665
MetaNetX MNXR115487
